Dimethylallyl diphosphate biosynthesis in Dictyoglomus turgidum (strain DSM 6724 / Z-1310)

Class: Isoprenoid biosynthesis

Sub-pathway: dimethylallyl diphosphate from (2E)-4-hydroxy-3-methylbutenyl diphosphate
Step 1 of 1: 4-hydroxy-3-methylbut-2-enyl diphosphate reductase, gene ispH (Dtur_1158), UniProt B8E2T7, EC 1.17.7.4
  isopentenyl diphosphate + 2 oxidized [2Fe-2S]-[ferredoxin] + H2O = (2E)-4-hydroxy-3-methylbut-2-enyl diphosphate + 2 reduced [2Fe-2S]-[ferredoxin] + 2 H(+) [RHEA:24488]
  dimethylallyl diphosphate + 2 oxidized [2Fe-2S]-[ferredoxin] + H2O = (2E)-4-hydroxy-3-methylbut-2-enyl diphosphate + 2 reduced [2Fe-2S]-[ferredoxin] + 2 H(+) [RHEA:24825]
  Cofactors: [4Fe-4S] cluster
  Function: Catalyzes the conversion of 1-hydroxy-2-methyl-2-(E)-butenyl 4-diphosphate (HMBPP) into a mixture of isopentenyl diphosphate (IPP) and dimethylallyl diphosphate (DMAPP). Acts in the terminal step of the DOXP/MEP pathway for isoprenoid precursor biosynthesis.
  Evidence for the pathway: by sequence model
